Protein: HES6 (hes family bHLH transcription factor 6)
Species: Homo sapiens
Database: PhosphoSitePlus regulatory sites
Protein type: Transcription, coactivator/corepressor
UniProt: Q96HZ4

Modified sites with a known effect (1):
- S183 phosphorylation: GPGDDLCsDLEEAPE | process: cell cycle regulation | PMID 12972610
